PSMA3
Organism: Homo sapiens

Complexes listed under this subunit:
- PSMA3 x14 [PDB; PDB:5dsv]
- ANP32A-ANP32B-PSMA3-PTMA-SLC25A5 complex: SLC25A5, PTMA, PSMA3, ANP32A, ANP32B [CORUM; PMID 29106904]